A KEGG ortholog group

## Functional classification
KEGG Orthology (KO) > Brite Hierarchies > Protein families: metabolism > Glycosyltransferases
Glycosyltransferases > Polysaccharide > Structural polysaccharide

This ortholog is xylan alpha-glucuronosyltransferase.
KEGG ortholog K20890
Symbol: GUX
EC: 2.4.1.-

## Genes in model organisms
Arabidopsis thaliana (thale cress): PGSIP5, PGSIP4, PGSIP2, PGSIP1, PGSIP3
Oryza sativa japonica (Japanese rice): 4324841, 4329660, 4331856, 9271451

## Cross-references
GO: 0080116
CAZy: GT8

## References
Rennie EA et al. Three members of the Arabidopsis glycosyltransferase family 8 are xylan glucuronosyltransferases. Plant Physiol 159:1408-17 (2012) doi:10.1104/pp.112.200964
